N-palmitoyl-vanillamide
Mus musculus, Comparative Toxicogenomics Database, MeSH C558407

N-palmitoyl-vanillamide results in increased expression of mRNA:
- Myog, Tnnt1 (PMID 30074247)

Interactions in context:
- N-palmitoyl-vanillamide results in decreased phosphorylation of and results in increased activity of TRPV1 protein (PMID 30074247)

Effects on cell and tissue processes:
- N-palmitoyl-vanillamide results in increased positive regulation of cytosolic calcium ion concentration, in Myoblasts, Skeletal, Cell Line (PMID 30074247)
